# Heparanase complex
Organism: Homo sapiens
Complex Portal accession: CPX-362
Also called: HPA1 complex
Assembly: Heterodimer

An endo-beta-D-glucuronidase of the glycoside hydrolase 79 (GH79) family complex that cleaves the extracellular matrix heparan sulfate proteoglycans (HSPGs) into HS side chains and core proteoglycans. Selectively cleaves the linkage between a glucuronic acid unit and an N-sulfo glucosamine unit of HSPGs carrying either a 3-O-sulfo, a 6-O-sulfo or a 2-O-sulfo group, but not linkages between a glucuronic acid unit and a 2-O-sulfated iduronic acid moiety. HS sulfation serves as a molecular signal that directs heparanase to cleave only certain glycan sites and acts as mechanistic handles by which the enzyme can prize open the substrate HS helix and more effectively access the trisaccharide cleavage site via heparanase-binding induced distortion of the substrate helix. Present in a variety of cellular locations where it performs an essential housekeeping role in catabolic processing of internalized HSPGs and at the cell surface or released into the ECM where it participates in ECM degradation and remodeling. HSPGs ensure that bioactive molecules such as growth factors, chemokines, lipoproteins, and enzymes are localized to the cell surface and ECM and function in the control of normal and pathological processes. These include morphogenesis, osteogenesis, hair follicle inner root sheath differentiation and hair homeostasis, wound healing, shedding of syndecans, inflammation, pre-eclampsia, autoimmunity, cell proliferation and migration associated with metastasis, endothelial invasion and angiogenesis. Cleavage of HSPGs is likely to release these regulators that can alter the functional state of tissues and provide a mechanism by which cells can respond rapidly to changes in the extracellular environment. The proliferative advantages conferred by heparanase lead to its up-regulation in tumors in a variety of tissues, and its over-expression correlates strongly with metastasis and worsened clinical prognoses. Also acts as pro-coagulant by increasing the generation of activation factor X in the presence of tissue factor and activation factor VII. Increases cell adhesion to the extracellular matrix (ECM) independent of its enzymatic activity. HPSE is the only mammalian gene so far identified to have heparanase activity.

Properties: Secreted as a latent enzyme and internalized into late endosomes or lysosomes where it is subjected to proteolytic cleavage and activation. Cleavage at Glu109-Ser110 and Gln157-Lys158 yields an N-terminal 8 kDa and a C-terminal 50 kDa polypeptide that combine to form the catalytic site. Subsequent exocytosis transports the heparanase to its target sites. Prior to cleavage, the linker between the the 8 kD and 50 kD proteolytic chains acts as a steric block. Residues Glu-225 and Glu-343, located in the catalytic cleft, are crucial for its heparanase activity having been identified as the catalytic nucleophile and acid-base of HPSE.

Gene Ontology: heparanase complex (GO:1904974); endosome (GO:0005768); positive regulation of extracellular matrix disassembly (GO:0090091); positive regulation of autophagy (GO:0010508); autophagosome (GO:0005776); heparanase activity (GO:0030305); positive regulation of cell-matrix adhesion (GO:0001954); positive regulation of substrate adhesion-dependent cell spreading (GO:1900026); positive regulation of blood coagulation (GO:0030194); inflammatory response (GO:0006954); heparan sulfate proteoglycan binding (GO:0043395); extracellular region (GO:0005576); Factor XII activation (GO:0002542); positive regulation of angiogenesis (GO:0045766); heparan sulfate proteoglycan catabolic process (GO:0030200); positive regulation of cell migration (GO:0030335); positive regulation of cell proliferation (GO:0008284)

Components:
1. HPSE processed chain (Heparanase, UniProt Q9Y251-PRO_0000042260), 1 copy
2. HPSE processed chain (Heparanase, UniProt Q9Y251-PRO_0000042262), 1 copy

Agonists: calcium atom (CHEBI:22984); magnesium atom (CHEBI:25107)
Antagonists: heparin (CHEBI:28304)
Disease: Cancer [MONDO:0004992]: upregulation of heparanase enhances tumor progression, metastatic development and cellular invasion in a variety of cancers.; Pre-eclampsia [EFO:0000668]: A complication of pregnancy, characterized by a complex of symptoms including maternal hypertension and proteinuria with or without pathological edema. Symptoms may range between mild and severe. Pre-eclampsia usually occurs after the 20th week of gestation, but may develop before this time in the presence of trophoblastic disease.
EC: 3.2.1.166
Reactome: R-HSA-1666976
PDB structures: 5e98, 5e9b, 5e9c, 5e97, 5e8m, 8jyg, 8ohr, 8cqi, 6zdm, 8bac, 8e08, 8e07, 5l9y, 7yi7, 8b0b, 7pr8, 7pr7, 7yjc, 7prt, 5l9z, 8ohq
Evidence: physical interaction evidence used in manual assertion (ECO:0000353); intact:EBI-11657972
References: PMID 25732677, PMID 35382258